EC 1.14.14.190: beta-colubrine 11-hydroxylase

Other names: CYP71AH44
Class: Oxidoreductases (EC 1.-.-.-) > Acting on paired donors, with incorporation or reduction of molecular oxygen. The oxygen incorporated need not be derived from O2 (EC 1.14.-.-) > With reduced flavin or flavoprotein as one donor, and incorporation of one atom of oxygen (EC 1.14.14.-)
Reaction catalysed:
- beta-colubrine + reduced [NADPH--hemoprotein reductase] + O2 = 11-demethylbrucine + oxidized [NADPH--hemoprotein reductase] + H2O + H(+)
Rhea reactions: beta-colubrine + reduced [NADPH--hemoprotein reductase] + O2 = 11-demethylbrucine + oxidized [NADPH--hemoprotein reductase] + H2O + H(+) (RHEA:80939)
Comments:
- A cytochrome P450 (heme-thiolate) protein.
- The enzyme, isolated from the tree Strychnos nux-vomica, participates in the biosynthesis of brucine.
Cofactors recorded on its proteins: heme (1)
Pathways recorded on its proteins:
- Alkaloid biosynthesis (1)

Swiss-Prot proteins (1 in 1 organisms):
- Strychnos nux-vomica (Poison nut) (Strychnine tree): 11H (P0DO87)
